Pathway: S-adenosyl-L-methionine biosynthesis
Organism: Pyrobaculum islandicum (strain DSM 4184 / JCM 9189 / GEO3)

Class: Amino-acid biosynthesis

Sub-pathway: S-adenosyl-L-methionine from L-methionine
Step 1 of 1: S-adenosylmethionine synthase, gene mat (Pisl_0691), UniProt A1RSD7, EC 2.5.1.6
  L-methionine + ATP + H2O = S-adenosyl-L-methionine + phosphate + diphosphate [RHEA:21080]
  Cofactors: Mg(2+)
  Evidence for the pathway: by sequence model
